Possible Homo sapiens genes, matched automatically to the figure's text: BMP4, BMP2, STAT3, JAK2

Caption: Proposed model to illustrate the regulation of quiescence stage of persisting chronic myeloid leukemia (CML) leukemic stem cells by their microenvironment. (Left) Leukemic stem cell dormancy of cells that interact with stromal cells of the niche is partly driven by BMP4 binding to its BMPR1B receptor over-expressed in those cells. This leads to phosphorylation of the Smad signaling (P-Smad 1/5/8) canonical pathway. It co-operates with the activation of Jak2/Stat3 signal through P-Stat3 induced directly by BMPR1B and/or by other cytokines binding to their receptors repressing proliferation while inducting quiescence genes expressions. (Right) Using a chemical inhibitor toward BMPR1B (E6201) in combination with a Jak2 inhibitor (AG490), targeting LSC could induce their proliferation and repress their quiescence. In addition, E6021 is preventing BMP4-induced production by stromal cells upon AG490 exposure, allowing a simultaneous dual targeting of the LSC and their leukemic protecting microenvironment.
Paper: The quiescent fraction of chronic myeloid leukemic stem cells depends on BMPR1B, Stat3 and BMP4-niche signals to persist in patients in remission. Sandrine Jeanpierre, et al. Haematologica. 2021 Jan 1;106(1):111-122. PMC7776261, F6
Pathway figure: Proposed model to illustrate the regulation of quiescence stage of persisting chronic myeloid leukemia (CML) leukemic stem cells by their microenvironment
